Compound: N-Acetyl-D-galactosamine
KEGG compound C01132
Also called: N-Acetyl-D-chondrosamine; 2-Acetamido-2-deoxy-D-galactose

## Properties
  Formula: C8H15NO6
  Exact mass: 221.0899
  Mol weight: 221.21

## Reactions
  GA2 + H2O <=> Lactosylceramide + N-Acetyl-D-galactosamine (R03492, EC 3.2.1.52)
  Globoside + N-Acetyl-D-galactosamine <=> N-Acetyl-D-galactosaminyl-N-acetyl-D-galactosaminyl-1,3-D-galactosyl-1,4-D-galactosyl-1,4-D-glucosylceramide + H2O (R04183, EC 3.2.1.49)
  alpha-D-Galactosyl-(1->4)-beta-D-galactosyl-(1->4)-beta-D-glucosyl-(1<->1)-ceramide + N-Acetyl-D-galactosamine <=> Globoside + H2O (R04184, EC 3.2.1.52)
  N-Acetyl-D-galactosaminyl-(N-acetylneuraminyl)-D-galactosyl-D-glucosylceramide + H2O <=> GM3 + N-Acetyl-D-galactosamine (R04586, EC 3.2.1.52)
  H2O + Globoside <=> N-Acetyl-D-galactosamine + Globotriaosylceramide (R05963, EC 3.2.1.52)
  H2O + Forssman antigen <=> N-Acetyl-D-galactosamine + Globoside (R05966, EC 3.2.1.49)
  GA2 + H2O <=> Lactosylceramide + N-Acetyl-D-galactosamine (R06001, EC 3.2.1.52)
  GM2 + H2O <=> GM3 + N-Acetyl-D-galactosamine (R06004, EC 3.2.1.52)
  N-Acetyl-D-galactosamine + Protein N(pi)-phospho-L-histidine <=> N-Acetyl-D-galactosamine 6-phosphate + Protein histidine (R08366, EC 2.7.1.-)
  N-Acetyl-D-galactosamine + ATP <=> N-Acetyl-alpha-D-galactosamine 1-phosphate + ADP (R08967, EC 2.7.1.157, 2.7.1.162)
  Gangliotriaosylceramide-II3 sulfate + H2O <=> Lactosylceramide sulfate + N-Acetyl-D-galactosamine (R12963, EC 3.2.1.52)
  N-Acetyl-D-galactosamine + Oxygen + H2O <=> N-acetyl-D-galactosaminate + Hydrogen peroxide (R12975, EC 1.1.3.29)
  N-Acetyl-D-galactosamine + Oxygen <=> N-Acetyl-D-galactosamino-1,5-lactone + Hydrogen peroxide (R12976, EC 1.1.3.29)
  Hydrogen selenide + N-Acetyl-D-galactosamine <=> 1-Methylseleno-N-acetyl-D-galactosamine (R13281)

## Pathways
  Galactose metabolism (map00052)
  Amino sugar and nucleotide sugar metabolism (map00520)
  Metabolic pathways (map01100)
  Biosynthesis of nucleotide sugars (map01250)
  Phosphotransferase system (PTS) (map02060)

## Classification
  Compounds with biological roles > Carbohydrates > Monosaccharides > Amino sugars
  Nucleotide sugars [br08020.html] > Monosaccharides vs nucleotides

## Cross-references
  CAS: 14215-68-0 1811-31-0
  PubChem: 4363
  ChEBI: 28037
  PDB-CCD: A2G[PDBj] NGA[PDBj]
  NIKKAJI: J199.634G J382.936G
